MCFD2 (Homo sapiens): relations recorded in Comparative Toxicogenomics Database
Pathway Commons computed the links between genes from records about chemicals. Many just mean that two genes share a chemical or a treatment in the cited papers.

MCFD2 has its expression controlled by INS [PMID 28628672]; NOG [PMID 27188386]; TGFB1 [PMID 30165855].
MCFD2 is affected by (+)-catechin [PMID 24763279]; 17beta-estradiol [PMID 30165855]; 17beta-hydroxy-5alpha-androstan-3-one [PMID 29581250]; 2-methylcholine [PMID 21179406]; 3-isobutyl-1-methyl-7H-xanthine [PMID 28628672]; 4,4'-sulfonyldiphenol [PMID 28628672, 34186270]; CGP 52608 [PMID 28238834]; Resveratrol [PMID 23557933]; acrolein [PMID 32699268]; alpha-pinene [PMID 32699268]; aristolochic acid A [PMID 33212167]; benzo[a]pyrene [PMID 27901495]; bisphenol A [PMID 28628672, 29275510, 30903817, 33376534, 33670352, 34186270 and 1 more]; bisphenol F [PMID 28628672, 34186270]; cobalt dichloride [PMID 19376846]; copper(II) sulfate [PMID 19549813]; cyclosporin A [PMID 20106945, 21632981, 27989131]; dexamethasone [PMID 28628672]; diethylstilbestrol [PMID 36621641]; dorsomorphin [PMID 27188386]; doxorubicin [PMID 29803840]; indometacin [PMID 28628672]; isotretinoin [PMID 20436886]; ivermectin [PMID 32959892]; methyl methanesulfonate [PMID 23649840].
MCFD2 is affected by ozone [PMID 32699268, 35430440]; paracetamol [PMID 22230336, 26690555]; phenylmercury acetate [PMID 26272509, 27188386]; silicon dioxide [PMID 25895662]; sunitinib [PMID 31533062]; temozolomide [PMID 31758290]; tunicamycin [PMID 22378314]; uranium atom [PMID 15672453]; valproic acid [PMID 23179753, 29154799]; volatile organic compound [PMID 32699268].
MCFD2 is in a complex with RORA.